Regulon: Rex regulon
Species: Frankia sp. EAN1pec
Database: RegPrecise 3
Biological process: Energy metabolism
Effector: NADH
Regulator family: Rex
Regulator locus tag: Franean1_6132
Regulog: Rex - Actinomycetales
Regulator type: Transcription factor
Regulation mode: repressor
Size: 6 genes in 2 operons
Method: comparative genomics reconstruction; positions are relative to the first gene's start codon

Regulated operons:
Operon COG0644
  Site: TCGTGAAGAATTTCACGA at -85 (score 5.4)
  COG0644 (Franean1_6095): putative NAD-dependent reductase, COG0644
Operon rex-hemA-hemC-hemD-hemB
  Site: TCGTGAATACCTTCACGA at -226 (score 5.4)
  rex (Franean1_6132): Redox-sensitive transcriptional regulator Rex
  hemA (Franean1_6131): Glutamyl-tRNA reductase (EC 1.2.1.70)
  hemC (Franean1_6130): Porphobilinogen deaminase (EC 2.5.1.61)
  hemD (Franean1_6129): Uroporphyrinogen-III methyltransferase (EC 2.1.1.107) / Uroporphyrinogen-III synthase (EC 4.2.1.75)
  hemB (Franean1_6128): Porphobilinogen synthase (EC 4.2.1.24)
